Organism: Stutzerimonas stutzeri (strain A1501) (Pseudomonas stutzeri)

Member: 8-amino-7-oxononanoate synthase, gene bioF (PST_3865), UniProt A4VR87, EC 2.3.1.47
  6-carboxyhexanoyl-[ACP] + L-alanine + H(+) = (8S)-8-amino-7-oxononanoate + holo-[ACP] + CO2 [RHEA:42288]
  Cofactors: pyridoxal 5'-phosphate
  Evidence for the pathway: by sequence model

Sub-pathway: biotin from 7,8-diaminononanoate
Step 2 of 2: Biotin synthase, gene bioB (PST_3866), UniProt A4VR88, EC 2.8.1.6
  (4R,5S)-dethiobiotin + (sulfur carrier)-SH + 2 reduced [2Fe-2S]-[ferredoxin] + 2 S-adenosyl-L-methionine = (sulfur carrier)-H + biotin + 2 5'-deoxyadenosine + 2 L-methionine + 2 oxidized [2Fe-2S]-[ferredoxin] [RHEA:22060]
  Cofactors: [4Fe-4S] cluster, [2Fe-2S] cluster
  Evidence for the pathway: by sequence model

Pathway: biotin biosynthesis (cofactor biosynthesis) in Stutzerimonas stutzeri (strain A1501) (Pseudomonas stutzeri).
